chlorophyll a biosynthesis I

3 reactions in ModelSEED biochemistry, ordered through shared intermediates.

1. chlorophyllide-a:NADP+ oxidoreductase (rxn04159): NADPH + H+ + Divinyl chlorophyllide a <=> NADP + Chlorophyllide. EC 1.3.1.75
2. chlorophyllide-a:phytyl-diphosphate phytyltransferase (rxn04161): 2 H+ + Chlorophyllide + Phytyl diphosphate <=> PPi + Chlorophyll a. EC 2.5.1.62
3. unnamed reaction (rxn44224): NADPH + H+ => NADP + Chlorophyllide. EC 1.3.1.75

Classes: Chlorophyll a Biosynthesis; Chlorophyll Biosynthesis; Porphyrin Compound Biosynthesis; Cofactor, Prosthetic Group, Electron Carrier, and Vitamin Biosynthesis